C1y-C8x:O1a-*:C1y+O2x-C8y+O2x; C1y-C8y:*-*:C1y+C5x+C8y-C8x+C8y+C8y
KEGG reaction class RC01632 (atom-type changes at the reaction centre, the different atoms and the matched atoms)

## Substrate-product pairs
  Formononetin / 2,7-Dihydroxy-4'-methoxyisoflavanone
  Genistein / 2-Hydroxy-2,3-dihydrogenistein
  Daidzein / 2,7,4'-Trihydroxyisoflavanone
  4',6,7-Trihydroxyisoflavone / 2,6,7,4'-Tetrahydroxyisoflavanone

## Reactions
  2-Hydroxy-2,3-dihydrogenistein <=> Genistein + H2O (R06793)
  2,7,4'-Trihydroxyisoflavanone <=> Daidzein + H2O (R07317)
  2,6,7,4'-Tetrahydroxyisoflavanone <=> 4',6,7-Trihydroxyisoflavone (R07716)
  2,7-Dihydroxy-4'-methoxyisoflavanone <=> Formononetin + H2O (R07723)

## Pathways
  Isoflavonoid biosynthesis (rn00943)
  Metabolic pathways (rn01100)
  Biosynthesis of secondary metabolites (rn01110)

## Orthologs
  2-hydroxyisoflavanone dehydratase [EC:4.2.1.105] (K13258)
